Nocodazole
Rattus norvegicus, Comparative Toxicogenomics Database, MeSH D015739

Nocodazole results in increased expression of protein:
- Fis1, Hspa5 (PMID 26732598)

Nocodazole results in decreased activity of protein:
- Ahr (PMID 16611024)

Nocodazole results in increased phosphorylation of protein:
- Mapt (PMID 26582496)

Interactions in context:
- Nocodazole inhibits the reaction [Cyclic AMP affects the localization of and results in increased activity of CFTR protein] (PMID 12529251)
- Nocodazole inhibits the reaction [Tetrachlorodibenzodioxin results in increased expression of CYP1A1 mRNA] (PMID 16611024)
- Nocodazole inhibits the reaction [NGF protein results in increased activity of MAPK1 protein] (PMID 17822405)
- Nocodazole inhibits the reaction [NGF protein results in increased activity of MAPK3 protein] (PMID 17822405)
- Nocodazole inhibits the reaction [NGF protein affects the localization of NTRK1 protein] (PMID 17822405)
- Nocodazole inhibits the reaction [NGF protein affects the localization of RAP1A protein] (PMID 17822405)
- Nocodazole inhibits the reaction [NGF protein results in increased activity of RAP1A protein] (PMID 17822405)

Effects on cell and tissue processes:
- Nocodazole results in increased cytoplasmic microtubule depolymerization, in Cerebral Cortex, Neurons, Cells, Cultured (PMID 26582496)
- Nocodazole results in increased microtubule depolymerization, in PC12 Cells (PMID 17822405)
- Nocodazole inhibits the reaction [Cadmium results in increased protein lipidation involved in autophagosome assembly], in Cerebral Cortex, Neurons, Cells, Cultured (PMID 26582496)
